Rhamnetin (cpd07065) in ModelSEED biochemistry

formula C16H11O7, charge -1, mass 315.0; SMILES COc1cc(O)c2c(=O)c([O-])c(-c3ccc(O)c(O)c3)oc2c1; InChIKey JGUZGNYPMHHYRK-UHFFFAOYSA-M

Synonyms: 7-O-methylquercetin; 7-methoxyquercetin; 7-methylquercetin; Quercetin 7-methyl ether; beta-rhamnocitrin; quercetin 7-methyl ether

KEGG C10176; MetaCyc CPD-13511

Formed in:
- S-Adenosyl-L-methionine + Quercetin <=> S-Adenosyl-homocysteine + 2 H+ + Rhamnetin (rxn41435)
Consumed in:
- S-Adenosyl-L-methionine + Rhamnetin <=> S-Adenosyl-homocysteine + H+ + 7,4'-dimethylquercetin (rxn41763)
- S-Adenosyl-L-methionine + Rhamnetin <=> S-Adenosyl-homocysteine + H+ + 7,3'-dimethylquercetin (rxn46538)
- S-Adenosyl-L-methionine + Rhamnetin <=> S-Adenosyl-homocysteine + 3,7-Di-O-methylquercetin (rxn48225)